triphenylphosphine gold chloride
Rattus norvegicus, Comparative Toxicogenomics Database, MeSH C016798

Triphenylphosphine gold chloride results in decreased activity of protein:
- Txnrd1 (PMID 16510263)
